SynGO synapse annotation of Phb1
GO-CAM causal activity model. Organism: Rattus norvegicus.
Rationale: Prohibitin immunoreactivity colocalizes with presynaptic (Bassoon) and postsynaptic (Shank 3) marker proteins in cortical primary cultures. 12/01/2021 Dnyanada: The additional literature (PMID: 23622064) identifies prohibitin in presynaptic active zone fraction. The confocal images used in the annotated paper do not have the resolution to discriminate between pre- and postsynaptic localisation. Due to a lack of strong experimental evidence in favour of either the presynapse or postsynapse, the SynGO term "synapse" was used.. Experimental description: All rats were 12 weeks old when the experiments were started. p. 879

Annotated activities:
1. activity of Phb1 [PMID 18504422]
   occurs in: synapse (part of glutamatergic synapse (part of cerebral cortex)) [PMID 18504422]

Gene products: Phb1